Relations of Homo sapiens FOLH1 in Comparative Toxicogenomics Database, through Pathway Commons
Gene-to-gene relations here were derived automatically, often by joining two papers through a shared chemical. They need not mean that one gene acts on the other.

FOLH1 has its expression controlled by AR [PMID 18247401].
FOLH1 is affected by 17beta-hydroxy-17-methylestra-4,9,11-trien-3-one [PMID 12711008, 17152098, 25682698, 26709203, 26729308]; 17beta-hydroxy-5alpha-androstan-3-one [PMID 12711008]; 2,2',4,4'-Tetrabromodiphenyl ether [PMID 23146750]; 2,3,7,8-tetrachlorodibenzodioxine [PMID 26159488]; Ac-Asp-Glu; Aminocaproic Acid [PMID 24508213]; CGP 52608 [PMID 28238834]; Copper [PMID 24508213]; DDE [PMID 25682698]; DDT [PMID 25682698]; Selenium [PMID 19244175]; Vitamin E [PMID 19244175]; aflatoxin B1 [PMID 27153756]; arsenite(3-) [PMID 23974009]; benzo[a]pyrene [PMID 27901495]; calcitriol [PMID 18247401]; cyanocob(III)alamin [PMID 29459232]; cyclosporin A [PMID 20106945, 27989131, 33631201]; difenoconazole [PMID 12711008]; dioxygen [PMID 26516004]; endosulfan [PMID 26159488]; fentin acetate [PMID 12711008]; nickel atom [PMID 25583101]; perfluorooctanoic acid [PMID 23146750]; silicon dioxide [PMID 25895662].
FOLH1 is affected by sodium arsenite [PMID 29301061]; tetramethrin [PMID 12711008].
FOLH1 is in a complex with RORA.